Pathway: lipid IV(A) biosynthesis
Organism: Escherichia coli (strain SMS-3-5 / SECEC)

Class: Glycolipid biosynthesis

Sub-pathway: lipid IV(A) from (3R)-3-hydroxytetradecanoyl-[acyl-carrier-protein] and UDP-N-acetyl-alpha-D-glucosamine
Step 1 of 6: Acyl-[acyl-carrier-protein]--UDP-N-acetylglucosamine O-acyltransferase, gene lpxA (EcSMS35_0192), UniProt B1LGY3, EC 2.3.1.129
  a (3R)-hydroxyacyl-[ACP] + UDP-N-acetyl-alpha-D-glucosamine = a UDP-3-O-[(3R)-3-hydroxyacyl]-N-acetyl-alpha-D-glucosamine + holo-[ACP] [RHEA:67812]
  Location: Cytoplasm
  Function: Involved in the biosynthesis of lipid A, a phosphorylated glycolipid that anchors the lipopolysaccharide to the outer membrane of the cell.
  Evidence for the pathway: by sequence model
Step 2 of 6: UDP-3-O-acyl-N-acetylglucosamine deacetylase, gene lpxC (EcSMS35_0101), UniProt B1LG33, EC 3.5.1.108
  a UDP-3-O-[(3R)-3-hydroxyacyl]-N-acetyl-alpha-D-glucosamine + H2O = a UDP-3-O-[(3R)-3-hydroxyacyl]-alpha-D-glucosamine + acetate [RHEA:67816]
  Cofactors: Zn(2+)
  Evidence for the pathway: by sequence model
Step 4 of 6: UDP-2,3-diacylglucosamine hydrolase, gene lpxH (EcSMS35_0569), UniProt B1LKE3, EC 3.6.1.54
  UDP-2-N,3-O-bis[(3R)-3-hydroxytetradecanoyl]-alpha-D-glucosamine + H2O = 2-N,3-O-bis[(3R)-3-hydroxytetradecanoyl]-alpha-D-glucosaminyl 1-phosphate + UMP + 2 H(+) [RHEA:25213]
  Cofactors: Mn(2+)
  Location: Cell inner membrane; Peripheral membrane protein; Cytoplasmic side
  Evidence for the pathway: by sequence model
Step 5 of 6: Lipid-A-disaccharide synthase, gene lpxB (EcSMS35_0193), UniProt B1LGY4, EC 2.4.1.182
  2-N,3-O-bis[(3R)-3-hydroxytetradecanoyl]-alpha-D-glucosaminyl 1-phosphate + UDP-2-N,3-O-bis[(3R)-3-hydroxytetradecanoyl]-alpha-D-glucosamine = lipid A disaccharide (E. coli) + UDP + H(+) [RHEA:22668]
  a lipid X + a UDP-2-N,3-O-bis[(3R)-3-hydroxyacyl]-alpha-D-glucosamine = a lipid A disaccharide + UDP + H(+) [RHEA:67828]
  Function: Condensation of UDP-2,3-diacylglucosamine and 2,3-diacylglucosamine-1-phosphate to form lipid A disaccharide, a precursor of lipid A, a phosphorylated glycolipid that anchors the lipopolysaccharide to the outer membrane of the cell.
  Evidence for the pathway: by sequence model
Step 6 of 6: Tetraacyldisaccharide 4'-kinase, gene lpxK (EcSMS35_2205), UniProt B1LJU8, EC 2.7.1.130
  a lipid A disaccharide + ATP = a lipid IVA + ADP + H(+) [RHEA:67840]
  Function: Transfers the gamma-phosphate of ATP to the 4'-position of a tetraacyldisaccharide 1-phosphate intermediate (termed DS-1-P) to form tetraacyldisaccharide 1,4'-bis-phosphate (lipid IVA).
  Evidence for the pathway: by sequence model
